MntR regulon
Mycobacterium tuberculosis H37Rv, RegPrecise 3

Biological process: Manganese homeostasis
Effector: Manganese ion, (Mn2+)
Regulator family: DtxR
Regulator locus tag: Rv2788
Regulog: MntR - Mycobacteriaceae
Regulator type: Transcription factor
Regulation mode: repressor
Size: 1 genes in 1 operons
Method: comparative genomics reconstruction; positions are relative to the first gene's start codon

Regulated operons:
- COG2119. Site: AAATACGGGTGGCCGAACTT at -217 (score 4.6). Genes: COG2119 (Rv3848): Predicted manganese transporter, COG2119 family.
